benfuresate
Homo sapiens, Comparative Toxicogenomics Database, MeSH C480688

Interactions in context:
- benfuresate binds to and results in increased activity of NR1I2 protein (PMID 21115097)
